Exchange in Shigella flexneri 2002017
Subsystem of iSFxv_1172, a genome-scale metabolic model of Shigella flexneri 2002017. It holds 5 reactions and 6 genes.

reaction | equation | compartment | EC | gene rule | PMID
SLCYSS: O-acetyl-L-serine sulfhydrylase | O-Acetyl-L-serine + Thiosulfate => Acetate + S-Sulfo-L-cysteine | cytosol | 2.5.1.47 | cysM | -
GTHPi_copy2: Glutathione peridoxase | 2 Reduced glutathione + Hydrogen peroxide => Oxidized glutathione + 2 H2O | cytosol | 1.11.1.9 | btuE | -
HHDDI: 2-hydroxyhepta-2,4-diene-1,7-dioate isomerase | 2-Hydroxyhepta-2-4-dienedioate <=> 2-Oxohept-3-ene-1,7-dioate | cytosol | - | SFxv_4778 | -
DGUNC: Diguanylate cyclase | 2 GTP => Cyclic diguanosine monophosphate + 2 Diphosphate | cytosol | - | lsrD or lsrC | -
AGMPTRCtpp: Agmatine/putrescine antiporter (periplasm) | Agmatine [periplasm] + Putrescine [cytosol] <=> Agmatine [cytosol] + Putrescine [periplasm] | several | - | pheP | -

Genes: cysM, btuE, SFxv_4778, lsrD, lsrC, pheP